2-hydroxyestriol
Homo sapiens, Comparative Toxicogenomics Database, MeSH C008012

Interactions in context:
- UGT2B11 protein results in increased glucuronidation of 2-hydroxyestriol (PMID 8333863)
- UGT2B7 protein alternative form results in increased glucuronidation of 2-hydroxyestriol (PMID 8423545)
- UGT2B7 protein results in increased glucuronidation of 2-hydroxyestriol (PMID 8517101)
